MNXR148720: (3R)-3-Hydroxydecanoyl-[acyl-carrier protein] hydro-lyase

Reaction: 3-Decanoyl-[acyl-carrier protein] (MNXM5086) + H2O (WATER) = (R)-3-Hydroxydecanoyl-[acyl-carrier protein] (MNXM728731)
Not balanced or not checked.
EC numbers: 4.2.1.60 (Transferred entry: 4.2.1.59)

The same reaction in each source database:
- ModelSEED rxn06688 ((3R)-3-Hydroxydecanoyl-[acyl-carrier protein] hydro-lyase; R04416): (R)-3-Hydroxydecanoyl-[acyl-carrier protein] = H2O + H+ + cis-3-Decenoyl-[acyl-carrier protein]
